RHEA:37527: 1-octadecanoyl-sn-glycero-3-phosphocholine + hexadecanoyl-CoA = 1-octadecanoyl-2-hexadecanoyl-sn-glycero-3-phosphocholine + CoA

Left side:
- 1-octadecanoyl-sn-glycero-3-phosphocholine [1-stearoyl-sn-glycero-3-phosphocholine]: CHEBI:73858; formula C26H54NO7P, charge 0; SMILES CCCCCCCCCCCCCCCCCC(=O)OC[C@@H](O)COP(=O)([O-])OCC[N+](C)(C)C
- hexadecanoyl-CoA [palmitoyl-CoA(4−)]: CHEBI:57379; formula C37H62N7O17P3S, charge -4; SMILES CCCCCCCCCCCCCCCC(=O)SCCNC(=O)CCNC(=O)[C@H](O)C(C)(C)COP(=O)([O-])OP(=O)([O-])OC[C@H]1O[C@@H](n2cnc3c(N)ncnc32)[C@H](O)[C@@H]1OP(=O)([O-])[O-]
Right side:
- 1-octadecanoyl-2-hexadecanoyl-sn-glycero-3-phosphocholine [1-stearoyl-2-palmitoyl-sn-glycero-3-phosphocholine]: CHEBI:75026; formula C42H84NO8P, charge 0; SMILES CCCCCCCCCCCCCCCCCC(=O)OC[C@H](COP(=O)([O-])OCC[N+](C)(C)C)OC(=O)CCCCCCCCCCCCCCC
- CoA [coenzyme A(4−)]: CHEBI:57287; formula C21H32N7O16P3S, charge -4; SMILES CC(C)(COP(=O)([O-])OP(=O)([O-])OC[C@H]1O[C@@H](n2cnc3c(N)ncnc32)[C@H](O)[C@@H]1OP(=O)([O-])[O-])[C@@H](O)C(=O)NCCC(=O)NCCS
Reaction SMILES (left to right): CCCCCCCCCCCCCCCCCC(=O)OC[C@@H](O)COP(=O)([O-])OCC[N+](C)(C)C.CCCCCCCCCCCCCCCC(=O)SCCNC(=O)CCNC(=O)[C@H](O)C(C)(C)COP(=O)([O-])OP(=O)([O-])OC[C@H]1O[C@@H](N2C=NC3=C2N=CN=C3N)[C@H](O)[C@@H]1OP(=O)([O-])[O-]>>CCCCCCCCCCCCCCCCCC(=O)OC[C@H](COP(=O)([O-])OCC[N+](C)(C)C)OC(=O)CCCCCCCCCCCCCCC.CC(C)(COP(=O)([O-])OP(=O)([O-])OC[C@H]1O[C@@H](N2C=NC3=C2N=CN=C3N)[C@H](O)[C@@H]1OP(=O)([O-])[O-])[C@@H](O)C(=O)NCCC(=O)NCCS
Status: approved, chemically balanced.
Gene Ontology function: GO:0047184 1-acylglycerophosphocholine O-acyltransferase activity
Specific form of: a 1-acyl-sn-glycero-3-phosphocholine + hexadecanoyl-CoA = 1-acyl-2-hexadecanoyl-sn-glycero-3-phosphocholine + CoA (RHEA:37803)

Enzymes curated in Swiss-Prot (8 proteins, 5 organisms):
- Homo sapiens (Human): LPCAT3, Lysophospholipid acyltransferase 5 (Q6P1A2; physiological direction left-to-right; experimental; PMID:18195019); LPCAT1, Lysophosphatidylcholine acyltransferase 1 (Q8NF37; physiological direction left-to-right; by similarity)
- Mus musculus (Mouse): Lpcat1, Lysophosphatidylcholine acyltransferase 1 (Q3TFD2; physiological direction left-to-right; experimental; PMID:18285344); Lpcat3, Lysophospholipid acyltransferase 5 (Q91V01; physiological direction left-to-right; by similarity)
- Bos taurus (Bovine): LPCAT3, Lysophospholipid acyltransferase 5 (Q3SZL3; physiological direction left-to-right; by similarity)
- Danio rerio (Zebrafish) (Brachydanio rerio): lpcat1, Lysophosphatidylcholine acyltransferase 1 (Q1LWG4; physiological direction left-to-right; by similarity)
- Rattus norvegicus (Rat): Lpcat1, Lysophosphatidylcholine acyltransferase 1 (Q1HAQ0; physiological direction left-to-right; by similarity); Lpcat3, Lysophospholipid acyltransferase 5 (Q5FVN0; physiological direction left-to-right; by similarity)

Literature: PMID:18195019, PMID:16704971, PMID:18285344
